Text mining of the figure suggests these Homo sapiens genes: NOA1, MKS1, BAK1, RPS2, EBF1, CAT

Caption: DEGs in pathways of Plant-pathogen interaction (ko04626) and MAPK signaling pathway (ko04016), associated with the pathogen defense response. The blue rectangles represent genes, with the heatmap beside each gene illustrating the log2 fold change of orthologs in C. ficifolia and C. sativus at each time point. For each gene in the pathway, the denominator indicates the total number of detected transcripts, while the numerator (highlighted in red) represents the combined count of Type-1 and Type-2 transcripts showing interspecific differential expression
Paper: Global transcriptional and metabolic reprogramming underlies Fusarium wilt resistance in figleaf gourd (Cucurbita ficifolia). Gengyun Li, et al. BMC Genomics. 2026;27(NA). PMC13312722, F4
Pathway figure: DEGs in pathways of Plant-pathogen interaction (ko04626) and MAPK signaling pathway (ko04016), associated with the pathogen defense response
